Organism: Homo sapiens

Complexes listed under this subunit:
1. H4C1 x2 [PDB; PDB:5ye4]
2. H4C1, BRD3 [PDB; PDB:8b5a]
3. H4C1, SLF1 [PDB; PDB:8pef]
4. H4C1, SIRT5 [PDB; PDB:6acp]
5. H4C1, SIRT2 [PDB; PDB:8tgp]
6. H4C1, HDGFL2 x3 [PDB; PDB:3qby]
7. HAT1 x2, H4C1 x2 [PDB; PDB:6vo5]
8. BRD2 x3, H4C1 x2 [PDB; PDB:8sb6]
9. H4C1 x4, NAA40 x4 [PDB; PDB:4u9w]
10. H4C1 x2, KMT2C x4 [PDB; PDB:6mlc]
11. H4C1, H3C1, RAD51 [PDB; PDB:8xbw]
12. H4C1, H3-4, ASF1A [PDB; PDB:8z50]
13. TRIM24 x2, H4C1 x2 [PDB; PDB:3o36]
14. H4C1 x2, L3MBTL1 x3 [PDB; PDB:2rje]
15. EED, H4C1 [PDB; PDB:3ij1, PDB:3jpx]
16. H4C1, DPF3 [PDB; PDB:2kwn, PDB:2kwo]
17. H4C1, TP53BP1 [PDB; PDB:2lvm, PDB:2ig0]
18. TAF1 x2, H4C1 [PDB; PDB:4yyn, PDB:4yym]
19. MCM2, H4C1, H3-3A, ASF1B [PDB; PDB:5bnx]
20. MCM2, H4C1, H3C15, ASF1B [PDB; PDB:5bo0]
21. MCM2, H4C1, H3-3A, TONSL [PDB; PDB:5ja4]
22. MLLT3 x2, H4C1 [PDB; PDB:7eic, PDB:7eid]
23. H4C1 x2, H3C1 x2, SUPT16H [PDB; PDB:4z2m]
24. MCM2 x2, H4C1 x2, H3-3A x2 [PDB; PDB:5bnv]
25. KDM4A x2, H4C1 x2 [PDB; PDB:5fwe, PDB:2qqs]
26. H4C1 x2, RBBP7 x2 [PDB; PDB:3cfv, PDB:3cfs]
27. H4C1 x6, SIRT3 x6 [PDB; PDB:5zgc, PDB:8hlw]
28. Nucleosome: H2BK1, H3Y1, H2AX, H4C1 [SIGNOR]
29. Nucleosome: H2BK1, H3Y1, H4C1, H2AJ [SIGNOR]
30. Nucleosome: H2BK1, H3Y2, H2AX, H4C1 [SIGNOR]
31. Nucleosome: H2BK1, H3Y2, H4C1, H2AJ [SIGNOR]
32. Nucleosome: H2BK1, H2AX, H4C1, H3C1 [SIGNOR]
33. Nucleosome: H2BK1, H4C1, H3C1, H2AJ [SIGNOR]
34. Nucleosome: H2BK1, H2AX, H4C1, H3-4 [SIGNOR]
35. Nucleosome: H2BK1, H4C1, H3-4, H2AJ [SIGNOR]
36. Nucleosome: H2BK1, H2AX, H4C1, H3-7 [SIGNOR]
37. Nucleosome: H2BK1, H4C1, H3-7, H2AJ [SIGNOR]
38. Nucleosome: H2BK1, H2AX, H4C1, H3-5 [SIGNOR]
39. Nucleosome: H2BK1, H4C1, H3-5, H2AJ [SIGNOR]
40. Nucleosome: H2BW2, H3Y1, H2AX, H4C1 [SIGNOR]
41. Nucleosome: H2BW2, H3Y1, H4C1, H2AJ [SIGNOR]
42. Nucleosome: H2BW2, H3Y2, H2AX, H4C1 [SIGNOR]
43. Nucleosome: H2BW2, H3Y2, H4C1, H2AJ [SIGNOR]
44. Nucleosome: H2BW2, H2AX, H4C1, H3C1 [SIGNOR]
45. Nucleosome: H2BW2, H4C1, H3C1, H2AJ [SIGNOR]
46. Nucleosome: H2BW2, H2AX, H4C1, H3-4 [SIGNOR]
47. Nucleosome: H2BW2, H4C1, H3-4, H2AJ [SIGNOR]
48. Nucleosome: H2BW2, H2AX, H4C1, H3-7 [SIGNOR]
49. Nucleosome: H2BW2, H4C1, H3-7, H2AJ [SIGNOR]
50. Nucleosome: H2BW2, H2AX, H4C1, H3-5 [SIGNOR]
51. Nucleosome: H2BW2, H4C1, H3-5, H2AJ [SIGNOR]
52. Nucleosome: H3Y1, H2AX, H2BC3, H4C1 [SIGNOR]
53. Nucleosome: H3Y1, H2BC3, H4C1, H2AJ [SIGNOR]
54. Nucleosome: H3Y2, H2AX, H2BC3, H4C1 [SIGNOR]
55. Nucleosome: H3Y2, H2BC3, H4C1, H2AJ [SIGNOR]
56. Nucleosome: H2AX, H2BC3, H4C1, H3C1 [SIGNOR]
57. Nucleosome: H2BC3, H4C1, H3C1, H2AJ [SIGNOR]
58. Nucleosome: H2AX, H2BC3, H4C1, H3-4 [SIGNOR]
59. Nucleosome: H2BC3, H4C1, H3-4, H2AJ [SIGNOR]
60. Nucleosome: H2AX, H2BC3, H4C1, H3-7 [SIGNOR]
61. Nucleosome: H2BC3, H4C1, H3-7, H2AJ [SIGNOR]
62. Nucleosome: H2AX, H2BC3, H4C1, H3-5 [SIGNOR]
63. Nucleosome: H2BC3, H4C1, H3-5, H2AJ [SIGNOR]
64. Nucleosome: H3Y1, H2AX, H2BC5, H4C1 [SIGNOR]
65. Nucleosome: H3Y1, H2BC5, H4C1, H2AJ [SIGNOR]
66. Nucleosome: H3Y2, H2AX, H2BC5, H4C1 [SIGNOR]
67. Nucleosome: H3Y2, H2BC5, H4C1, H2AJ [SIGNOR]
68. Nucleosome: H2AX, H2BC5, H4C1, H3C1 [SIGNOR]
69. Nucleosome: H2BC5, H4C1, H3C1, H2AJ [SIGNOR]
70. Nucleosome: H2AX, H2BC5, H4C1, H3-4 [SIGNOR]
71. Nucleosome: H2BC5, H4C1, H3-4, H2AJ [SIGNOR]
72. Nucleosome: H2AX, H2BC5, H4C1, H3-7 [SIGNOR]
73. Nucleosome: H2BC5, H4C1, H3-7, H2AJ [SIGNOR]
74. Nucleosome: H2AX, H2BC5, H4C1, H3-5 [SIGNOR]
75. Nucleosome: H2BC5, H4C1, H3-5, H2AJ [SIGNOR]
76. Nucleosome: H3Y1, H2AX, H4C1, H2BC4 [SIGNOR]
77. Nucleosome: H3Y1, H4C1, H2BC4, H2AJ [SIGNOR]
78. Nucleosome: H3Y2, H2AX, H4C1, H2BC4 [SIGNOR]
79. Nucleosome: H3Y2, H4C1, H2BC4, H2AJ [SIGNOR]
80. Nucleosome: H2AX, H4C1, H2BC4, H3C1 [SIGNOR]
81. Nucleosome: H4C1, H2BC4, H3C1, H2AJ [SIGNOR]
82. Nucleosome: H2AX, H4C1, H2BC4, H3-4 [SIGNOR]
83. Nucleosome: H4C1, H2BC4, H3-4, H2AJ [SIGNOR]
84. Nucleosome: H2AX, H4C1, H2BC4, H3-7 [SIGNOR]
85. Nucleosome: H4C1, H2BC4, H3-7, H2AJ [SIGNOR]
86. Nucleosome: H2AX, H4C1, H2BC4, H3-5 [SIGNOR]
87. Nucleosome: H4C1, H2BC4, H3-5, H2AJ [SIGNOR]
88. Nucleosome: H3Y1, H2AX, H4C1, H2BW1 [SIGNOR]
89. Nucleosome: H3Y1, H4C1, H2BW1, H2AJ [SIGNOR]
90. Nucleosome: H3Y2, H2AX, H4C1, H2BW1 [SIGNOR]
91. Nucleosome: H3Y2, H4C1, H2BW1, H2AJ [SIGNOR]
92. Nucleosome: H2AX, H4C1, H3C1, H2BW1 [SIGNOR]
93. Nucleosome: H4C1, H3C1, H2BW1, H2AJ [SIGNOR]
94. Nucleosome: H2AX, H4C1, H3-4, H2BW1 [SIGNOR]
95. Nucleosome: H4C1, H3-4, H2BW1, H2AJ [SIGNOR]
96. Nucleosome: H2AX, H4C1, H3-7, H2BW1 [SIGNOR]
97. Nucleosome: H4C1, H3-7, H2BW1, H2AJ [SIGNOR]
98. Nucleosome: H2AX, H4C1, H3-5, H2BW1 [SIGNOR]
99. Nucleosome: H4C1, H3-5, H2BW1, H2AJ [SIGNOR]
100. Nucleosome: H3Y1, H2AX, H4C1, H2BC9 [SIGNOR]
101. Nucleosome: H3Y1, H4C1, H2BC9, H2AJ [SIGNOR]
102. Nucleosome: H3Y2, H2AX, H4C1, H2BC9 [SIGNOR]
103. Nucleosome: H3Y2, H4C1, H2BC9, H2AJ [SIGNOR]
104. Nucleosome: H2AX, H4C1, H3C1, H2BC9 [SIGNOR]
105. Nucleosome: H4C1, H3C1, H2BC9, H2AJ [SIGNOR]
106. Nucleosome: H2AX, H4C1, H3-4, H2BC9 [SIGNOR]
107. Nucleosome: H4C1, H3-4, H2BC9, H2AJ [SIGNOR]
108. Nucleosome: H2AX, H4C1, H3-7, H2BC9 [SIGNOR]
109. Nucleosome: H4C1, H3-7, H2BC9, H2AJ [SIGNOR]
110. Nucleosome: H2AX, H4C1, H3-5, H2BC9 [SIGNOR]
111. Nucleosome: H4C1, H3-5, H2BC9, H2AJ [SIGNOR]
112. Nucleosome: H3Y1, H2AX, H4C1, H2BC1 [SIGNOR]
113. Nucleosome: H3Y1, H4C1, H2BC1, H2AJ [SIGNOR]
114. Nucleosome: H3Y2, H2AX, H4C1, H2BC1 [SIGNOR]
115. Nucleosome: H3Y2, H4C1, H2BC1, H2AJ [SIGNOR]
116. Nucleosome: H2AX, H4C1, H3C1, H2BC1 [SIGNOR]
117. Nucleosome: H4C1, H3C1, H2BC1, H2AJ [SIGNOR]
118. Nucleosome: H2AX, H4C1, H3-4, H2BC1 [SIGNOR]
119. Nucleosome: H4C1, H3-4, H2BC1, H2AJ [SIGNOR]
120. Nucleosome: H2AX, H4C1, H3-7, H2BC1 [SIGNOR]
121. Nucleosome: H4C1, H3-7, H2BC1, H2AJ [SIGNOR]
122. Nucleosome: H2AX, H4C1, H3-5, H2BC1 [SIGNOR]
123. Nucleosome: H4C1, H3-5, H2BC1, H2AJ [SIGNOR]
124. PRMT5, H4C1, WDR77 [PDB; PDB:5fa5, PDB:4gqb]
125. Nucleosome: H2BK1, H2AZ1, H3Y2, H4C1 [SIGNOR]
126. Nucleosome: H2BK1, H2AC4, H3Y1, H4C1 [SIGNOR]
127. Nucleosome: H2BK1, H2AZ1, H3Y1, H4C1 [SIGNOR]
128. Nucleosome: H2BK1, H2AB1, H3Y1, H4C1 [SIGNOR]
129. Nucleosome: H2BK1, H2AB2, H3Y1, H4C1 [SIGNOR]
130. Nucleosome: H2BK1, H3Y1, H2AC7, H4C1 [SIGNOR]
131. Nucleosome: H2BK1, H3Y1, H4C1, H2AZ2 [SIGNOR]
132. Nucleosome: H2BK1, H3Y1, H4C1, H2AC6 [SIGNOR]
133. Nucleosome: H2BK1, H3Y1, H4C1, H2AC1 [SIGNOR]
134. Nucleosome: H2BK1, H2AC4, H3Y2, H4C1 [SIGNOR]
135. Nucleosome: H2BK1, H2AB1, H3Y2, H4C1 [SIGNOR]
136. Nucleosome: H2BK1, H2AB2, H3Y2, H4C1 [SIGNOR]
137. Nucleosome: H2BK1, H3Y2, H2AC7, H4C1 [SIGNOR]
138. Nucleosome: H2BK1, H3Y2, H4C1, H2AZ2 [SIGNOR]
139. Nucleosome: H2BK1, H3Y2, H4C1, H2AC6 [SIGNOR]
140. Nucleosome: H2BK1, H3Y2, H4C1, H2AC1 [SIGNOR]
141. Nucleosome: H2BK1, H2AC4, H4C1, H3C1 [SIGNOR]
142. Nucleosome: H2BK1, H2AZ1, H4C1, H3C1 [SIGNOR]
143. Nucleosome: H2BK1, H2AB1, H4C1, H3C1 [SIGNOR]
144. Nucleosome: H2BK1, H2AB2, H4C1, H3C1 [SIGNOR]
145. Nucleosome: H2BK1, H2AC7, H4C1, H3C1 [SIGNOR]
146. Nucleosome: H2BK1, H4C1, H3C1, H2AZ2 [SIGNOR]
147. Nucleosome: H2BK1, H4C1, H3C1, H2AC6 [SIGNOR]
148. Nucleosome: H2BK1, H4C1, H3C1, H2AC1 [SIGNOR]
149. Nucleosome: H2BK1, H2AX, H4C1, H3-3A [SIGNOR]
150. Nucleosome: H2BK1, H4C1, H3-3A, H2AJ [SIGNOR]
151. Nucleosome: H2BK1, H2AC4, H4C1, H3-4 [SIGNOR]
152. Nucleosome: H2BK1, H2AZ1, H4C1, H3-4 [SIGNOR]
153. Nucleosome: H2BK1, H2AB1, H4C1, H3-4 [SIGNOR]
154. Nucleosome: H2BK1, H2AB2, H4C1, H3-4 [SIGNOR]
155. Nucleosome: H2BK1, H2AC7, H4C1, H3-4 [SIGNOR]
156. Nucleosome: H2BK1, H4C1, H3-4, H2AZ2 [SIGNOR]
157. Nucleosome: H2BK1, H4C1, H3-4, H2AC6 [SIGNOR]
158. Nucleosome: H2BK1, H4C1, H3-4, H2AC1 [SIGNOR]
159. Nucleosome: H2BK1, H2AC4, H4C1, H3-7 [SIGNOR]
160. Nucleosome: H2BK1, H2AZ1, H4C1, H3-7 [SIGNOR]
161. Nucleosome: H2BK1, H2AB1, H4C1, H3-7 [SIGNOR]
162. Nucleosome: H2BK1, H2AB2, H4C1, H3-7 [SIGNOR]
163. Nucleosome: H2BK1, H2AC7, H4C1, H3-7 [SIGNOR]
164. Nucleosome: H2BK1, H4C1, H3-7, H2AZ2 [SIGNOR]
165. Nucleosome: H2BK1, H4C1, H3-7, H2AC6 [SIGNOR]
166. Nucleosome: H2BK1, H4C1, H3-7, H2AC1 [SIGNOR]
167. Nucleosome: H2BK1, H2AC4, H4C1, H3-5 [SIGNOR]
168. Nucleosome: H2BK1, H2AZ1, H4C1, H3-5 [SIGNOR]
169. Nucleosome: H2BK1, H2AB1, H4C1, H3-5 [SIGNOR]
170. Nucleosome: H2BK1, H2AB2, H4C1, H3-5 [SIGNOR]
171. Nucleosome: H2BK1, H2AC7, H4C1, H3-5 [SIGNOR]
172. Nucleosome: H2BK1, H4C1, H3-5, H2AZ2 [SIGNOR]
173. Nucleosome: H2BK1, H4C1, H3-5, H2AC6 [SIGNOR]
174. Nucleosome: H2BK1, H4C1, H3-5, H2AC1 [SIGNOR]
175. Nucleosome: H2BK1, H2AX, H4C1, H3C15 [SIGNOR]
176. Nucleosome: H2BK1, H4C1, H3C15, H2AJ [SIGNOR]
177. Nucleosome: H2BC12, H3Y1, H2AX, H4C1 [SIGNOR]
178. Nucleosome: H2BC12, H3Y1, H4C1, H2AJ [SIGNOR]
179. Nucleosome: H2BC12, H3Y2, H2AX, H4C1 [SIGNOR]
180. Nucleosome: H2BC12, H3Y2, H4C1, H2AJ [SIGNOR]
181. Nucleosome: H2BC12, H2AX, H4C1, H3C1 [SIGNOR]
182. Nucleosome: H2BC12, H4C1, H3C1, H2AJ [SIGNOR]
183. Nucleosome: H2BC12, H2AX, H4C1, H3-4 [SIGNOR]
184. Nucleosome: H2BC12, H4C1, H3-4, H2AJ [SIGNOR]
185. Nucleosome: H2BC12, H2AX, H4C1, H3-7 [SIGNOR]
186. Nucleosome: H2BC12, H4C1, H3-7, H2AJ [SIGNOR]
187. Nucleosome: H2BC12, H2AX, H4C1, H3-5 [SIGNOR]
188. Nucleosome: H2BC12, H4C1, H3-5, H2AJ [SIGNOR]
189. Nucleosome: H2BC11, H3Y1, H2AX, H4C1 [SIGNOR]
190. Nucleosome: H2BC11, H3Y1, H4C1, H2AJ [SIGNOR]
191. Nucleosome: H2BC11, H3Y2, H2AX, H4C1 [SIGNOR]
192. Nucleosome: H2BC11, H3Y2, H4C1, H2AJ [SIGNOR]
193. Nucleosome: H2BC11, H2AX, H4C1, H3-4 [SIGNOR]
194. Nucleosome: H2BC11, H4C1, H3-4, H2AJ [SIGNOR]
195. Nucleosome: H2BC11, H2AX, H4C1, H3-7 [SIGNOR]
196. Nucleosome: H2BC11, H4C1, H3-7, H2AJ [SIGNOR]
197. Nucleosome: H2BC11, H2AX, H4C1, H3-5 [SIGNOR]
198. Nucleosome: H2BC11, H4C1, H3-5, H2AJ [SIGNOR]
199. Nucleosome: H2AC4, H2BW2, H3Y1, H4C1 [SIGNOR]
200. Nucleosome: H2AZ1, H2BW2, H3Y1, H4C1 [SIGNOR]
201. Nucleosome: H2BW2, H2AB1, H3Y1, H4C1 [SIGNOR]
202. Nucleosome: H2BW2, H2AB2, H3Y1, H4C1 [SIGNOR]
203. Nucleosome: H2BW2, H3Y1, H2AC7, H4C1 [SIGNOR]
204. Nucleosome: H2BW2, H3Y1, H4C1, H2AZ2 [SIGNOR]
205. Nucleosome: H2BW2, H3Y1, H4C1, H2AC6 [SIGNOR]
206. Nucleosome: H2BW2, H3Y1, H4C1, H2AC1 [SIGNOR]
207. Nucleosome: H2AC4, H2BW2, H3Y2, H4C1 [SIGNOR]
208. Nucleosome: H2AZ1, H2BW2, H3Y2, H4C1 [SIGNOR]
209. Nucleosome: H2BW2, H2AB1, H3Y2, H4C1 [SIGNOR]
210. Nucleosome: H2BW2, H2AB2, H3Y2, H4C1 [SIGNOR]
211. Nucleosome: H2BW2, H3Y2, H2AC7, H4C1 [SIGNOR]
212. Nucleosome: H2BW2, H3Y2, H4C1, H2AZ2 [SIGNOR]
213. Nucleosome: H2BW2, H3Y2, H4C1, H2AC6 [SIGNOR]
214. Nucleosome: H2BW2, H3Y2, H4C1, H2AC1 [SIGNOR]
215. Nucleosome: H2AC4, H2BW2, H4C1, H3C1 [SIGNOR]
216. Nucleosome: H2AZ1, H2BW2, H4C1, H3C1 [SIGNOR]
217. Nucleosome: H2BW2, H2AB1, H4C1, H3C1 [SIGNOR]
218. Nucleosome: H2BW2, H2AB2, H4C1, H3C1 [SIGNOR]
219. Nucleosome: H2BW2, H2AC7, H4C1, H3C1 [SIGNOR]
220. Nucleosome: H2BW2, H4C1, H3C1, H2AZ2 [SIGNOR]
221. Nucleosome: H2BW2, H4C1, H3C1, H2AC6 [SIGNOR]
222. Nucleosome: H2BW2, H4C1, H3C1, H2AC1 [SIGNOR]
223. Nucleosome: H2BW2, H2AX, H4C1, H3-3A [SIGNOR]
224. Nucleosome: H2BW2, H4C1, H3-3A, H2AJ [SIGNOR]
225. Nucleosome: H2AC4, H2BW2, H4C1, H3-4 [SIGNOR]
226. Nucleosome: H2AZ1, H2BW2, H4C1, H3-4 [SIGNOR]
227. Nucleosome: H2BW2, H2AB1, H4C1, H3-4 [SIGNOR]
228. Nucleosome: H2BW2, H2AB2, H4C1, H3-4 [SIGNOR]
229. Nucleosome: H2BW2, H2AC7, H4C1, H3-4 [SIGNOR]
230. Nucleosome: H2BW2, H4C1, H3-4, H2AZ2 [SIGNOR]
231. Nucleosome: H2BW2, H4C1, H3-4, H2AC6 [SIGNOR]
232. Nucleosome: H2BW2, H4C1, H3-4, H2AC1 [SIGNOR]
233. Nucleosome: H2AC4, H2BW2, H4C1, H3-7 [SIGNOR]
234. Nucleosome: H2AZ1, H2BW2, H4C1, H3-7 [SIGNOR]
235. Nucleosome: H2BW2, H2AB1, H4C1, H3-7 [SIGNOR]
236. Nucleosome: H2BW2, H2AB2, H4C1, H3-7 [SIGNOR]
237. Nucleosome: H2BW2, H2AC7, H4C1, H3-7 [SIGNOR]
238. Nucleosome: H2BW2, H4C1, H3-7, H2AZ2 [SIGNOR]
239. Nucleosome: H2BW2, H4C1, H3-7, H2AC6 [SIGNOR]
240. Nucleosome: H2BW2, H4C1, H3-7, H2AC1 [SIGNOR]
241. Nucleosome: H2AC4, H2BW2, H4C1, H3-5 [SIGNOR]
242. Nucleosome: H2AZ1, H2BW2, H4C1, H3-5 [SIGNOR]
243. Nucleosome: H2BW2, H2AB1, H4C1, H3-5 [SIGNOR]
244. Nucleosome: H2BW2, H2AB2, H4C1, H3-5 [SIGNOR]
245. Nucleosome: H2BW2, H2AC7, H4C1, H3-5 [SIGNOR]
246. Nucleosome: H2BW2, H4C1, H3-5, H2AZ2 [SIGNOR]
247. Nucleosome: H2BW2, H4C1, H3-5, H2AC6 [SIGNOR]
248. Nucleosome: H2BW2, H4C1, H3-5, H2AC1 [SIGNOR]
249. Nucleosome: H2BW2, H2AX, H4C1, H3C15 [SIGNOR]
250. Nucleosome: H2BW2, H4C1, H3C15, H2AJ [SIGNOR]
251. Nucleosome: H3Y1, H2AX, H2BC17, H4C1 [SIGNOR]
252. Nucleosome: H3Y1, H2BC17, H4C1, H2AJ [SIGNOR]
253. Nucleosome: H3Y2, H2AX, H2BC17, H4C1 [SIGNOR]
254. Nucleosome: H3Y2, H2BC17, H4C1, H2AJ [SIGNOR]
255. Nucleosome: H2AX, H2BC17, H4C1, H3C1 [SIGNOR]
256. Nucleosome: H2BC17, H4C1, H3C1, H2AJ [SIGNOR]
257. Nucleosome: H2AX, H2BC17, H4C1, H3-4 [SIGNOR]
258. Nucleosome: H2BC17, H4C1, H3-4, H2AJ [SIGNOR]
259. Nucleosome: H2AX, H2BC17, H4C1, H3-7 [SIGNOR]
260. Nucleosome: H2BC17, H4C1, H3-7, H2AJ [SIGNOR]
261. Nucleosome: H2AX, H2BC17, H4C1, H3-5 [SIGNOR]
262. Nucleosome: H2BC17, H4C1, H3-5, H2AJ [SIGNOR]
263. Nucleosome: H2AC4, H3Y1, H2BC3, H4C1 [SIGNOR]
264. Nucleosome: H2AZ1, H3Y1, H2BC3, H4C1 [SIGNOR]
265. Nucleosome: H2AB1, H3Y1, H2BC3, H4C1 [SIGNOR]
266. Nucleosome: H2AB2, H3Y1, H2BC3, H4C1 [SIGNOR]
267. Nucleosome: H3Y1, H2AC7, H2BC3, H4C1 [SIGNOR]
268. Nucleosome: H3Y1, H2BC3, H4C1, H2AZ2 [SIGNOR]
269. Nucleosome: H3Y1, H2BC3, H4C1, H2AC6 [SIGNOR]
270. Nucleosome: H3Y1, H2BC3, H4C1, H2AC1 [SIGNOR]
271. Nucleosome: H2AC4, H3Y2, H2BC3, H4C1 [SIGNOR]
272. Nucleosome: H2AZ1, H3Y2, H2BC3, H4C1 [SIGNOR]
273. Nucleosome: H2AB1, H3Y2, H2BC3, H4C1 [SIGNOR]
274. Nucleosome: H2AB2, H3Y2, H2BC3, H4C1 [SIGNOR]
275. Nucleosome: H3Y2, H2AC7, H2BC3, H4C1 [SIGNOR]
276. Nucleosome: H3Y2, H2BC3, H4C1, H2AZ2 [SIGNOR]
277. Nucleosome: H3Y2, H2BC3, H4C1, H2AC6 [SIGNOR]
278. Nucleosome: H3Y2, H2BC3, H4C1, H2AC1 [SIGNOR]
279. Nucleosome: H2AZ1, H2BC3, H4C1, H3C1 [SIGNOR]
280. Nucleosome: H2AB1, H2BC3, H4C1, H3C1 [SIGNOR]
281. Nucleosome: H2AB2, H2BC3, H4C1, H3C1 [SIGNOR]
282. Nucleosome: H2AC7, H2BC3, H4C1, H3C1 [SIGNOR]
283. Nucleosome: H2BC3, H4C1, H3C1, H2AZ2 [SIGNOR]
284. Nucleosome: H2BC3, H4C1, H3C1, H2AC6 [SIGNOR]
285. Nucleosome: H2BC3, H4C1, H3C1, H2AC1 [SIGNOR]
286. Nucleosome: H2AX, H2BC3, H4C1, H3-3A [SIGNOR]
287. Nucleosome: H2BC3, H4C1, H3-3A, H2AJ [SIGNOR]
288. Nucleosome: H2AC4, H2BC3, H4C1, H3-4 [SIGNOR]
289. Nucleosome: H2AZ1, H2BC3, H4C1, H3-4 [SIGNOR]
290. Nucleosome: H2AB1, H2BC3, H4C1, H3-4 [SIGNOR]
291. Nucleosome: H2AB2, H2BC3, H4C1, H3-4 [SIGNOR]
292. Nucleosome: H2AC7, H2BC3, H4C1, H3-4 [SIGNOR]
293. Nucleosome: H2BC3, H4C1, H3-4, H2AZ2 [SIGNOR]
294. Nucleosome: H2BC3, H4C1, H3-4, H2AC6 [SIGNOR]
295. Nucleosome: H2BC3, H4C1, H3-4, H2AC1 [SIGNOR]
296. Nucleosome: H2AC4, H2BC3, H4C1, H3-7 [SIGNOR]
297. Nucleosome: H2AZ1, H2BC3, H4C1, H3-7 [SIGNOR]
298. Nucleosome: H2AB1, H2BC3, H4C1, H3-7 [SIGNOR]
299. Nucleosome: H2AB2, H2BC3, H4C1, H3-7 [SIGNOR]
300. Nucleosome: H2AC7, H2BC3, H4C1, H3-7 [SIGNOR]
301. Nucleosome: H2BC3, H4C1, H3-7, H2AZ2 [SIGNOR]
302. Nucleosome: H2BC3, H4C1, H3-7, H2AC6 [SIGNOR]
303. Nucleosome: H2BC3, H4C1, H3-7, H2AC1 [SIGNOR]
304. Nucleosome: H2AC4, H2BC3, H4C1, H3-5 [SIGNOR]
305. Nucleosome: H2AZ1, H2BC3, H4C1, H3-5 [SIGNOR]
306. Nucleosome: H2AB1, H2BC3, H4C1, H3-5 [SIGNOR]
307. Nucleosome: H2AB2, H2BC3, H4C1, H3-5 [SIGNOR]
308. Nucleosome: H2AC7, H2BC3, H4C1, H3-5 [SIGNOR]
309. Nucleosome: H2BC3, H4C1, H3-5, H2AZ2 [SIGNOR]
310. Nucleosome: H2BC3, H4C1, H3-5, H2AC6 [SIGNOR]
311. Nucleosome: H2BC3, H4C1, H3-5, H2AC1 [SIGNOR]
312. Nucleosome: H2AX, H2BC3, H4C1, H3C15 [SIGNOR]
313. Nucleosome: H2BC3, H4C1, H3C15, H2AJ [SIGNOR]
314. Nucleosome: H2AC4, H3Y1, H2BC5, H4C1 [SIGNOR]
315. Nucleosome: H2AZ1, H3Y1, H2BC5, H4C1 [SIGNOR]
316. Nucleosome: H2AB1, H3Y1, H2BC5, H4C1 [SIGNOR]
317. Nucleosome: H2AB2, H3Y1, H2BC5, H4C1 [SIGNOR]
318. Nucleosome: H3Y1, H2AC7, H2BC5, H4C1 [SIGNOR]
319. Nucleosome: H3Y1, H2BC5, H4C1, H2AZ2 [SIGNOR]
320. Nucleosome: H3Y1, H2BC5, H4C1, H2AC6 [SIGNOR]
321. Nucleosome: H3Y1, H2BC5, H4C1, H2AC1 [SIGNOR]
322. Nucleosome: H2AC4, H3Y2, H2BC5, H4C1 [SIGNOR]
323. Nucleosome: H2AZ1, H3Y2, H2BC5, H4C1 [SIGNOR]
324. Nucleosome: H2AB1, H3Y2, H2BC5, H4C1 [SIGNOR]
325. Nucleosome: H2AB2, H3Y2, H2BC5, H4C1 [SIGNOR]
326. Nucleosome: H3Y2, H2AC7, H2BC5, H4C1 [SIGNOR]
327. Nucleosome: H3Y2, H2BC5, H4C1, H2AZ2 [SIGNOR]
328. Nucleosome: H3Y2, H2BC5, H4C1, H2AC6 [SIGNOR]
329. Nucleosome: H3Y2, H2BC5, H4C1, H2AC1 [SIGNOR]
330. Nucleosome: H2AC4, H2BC5, H4C1, H3C1 [SIGNOR]
331. Nucleosome: H2AZ1, H2BC5, H4C1, H3C1 [SIGNOR]
332. Nucleosome: H2AB1, H2BC5, H4C1, H3C1 [SIGNOR]
333. Nucleosome: H2AB2, H2BC5, H4C1, H3C1 [SIGNOR]
334. Nucleosome: H2AC7, H2BC5, H4C1, H3C1 [SIGNOR]
335. Nucleosome: H2BC5, H4C1, H3C1, H2AZ2 [SIGNOR]
336. Nucleosome: H2BC5, H4C1, H3C1, H2AC6 [SIGNOR]
337. Nucleosome: H2BC5, H4C1, H3C1, H2AC1 [SIGNOR]
338. Nucleosome: H2AX, H2BC5, H4C1, H3-3A [SIGNOR]
339. Nucleosome: H2BC5, H4C1, H3-3A, H2AJ [SIGNOR]
340. Nucleosome: H2AC4, H2BC5, H4C1, H3-4 [SIGNOR]
341. Nucleosome: H2AZ1, H2BC5, H4C1, H3-4 [SIGNOR]
342. Nucleosome: H2AB1, H2BC5, H4C1, H3-4 [SIGNOR]
343. Nucleosome: H2AB2, H2BC5, H4C1, H3-4 [SIGNOR]
344. Nucleosome: H2AC7, H2BC5, H4C1, H3-4 [SIGNOR]
345. Nucleosome: H2BC5, H4C1, H3-4, H2AZ2 [SIGNOR]
346. Nucleosome: H2BC5, H4C1, H3-4, H2AC6 [SIGNOR]
347. Nucleosome: H2BC5, H4C1, H3-4, H2AC1 [SIGNOR]
348. Nucleosome: H2AC4, H2BC5, H4C1, H3-7 [SIGNOR]
349. Nucleosome: H2AZ1, H2BC5, H4C1, H3-7 [SIGNOR]
350. Nucleosome: H2AB1, H2BC5, H4C1, H3-7 [SIGNOR]
351. Nucleosome: H2AB2, H2BC5, H4C1, H3-7 [SIGNOR]
352. Nucleosome: H2AC7, H2BC5, H4C1, H3-7 [SIGNOR]
353. Nucleosome: H2BC5, H4C1, H3-7, H2AZ2 [SIGNOR]
354. Nucleosome: H2BC5, H4C1, H3-7, H2AC6 [SIGNOR]
355. Nucleosome: H2BC5, H4C1, H3-7, H2AC1 [SIGNOR]
356. Nucleosome: H2AC4, H2BC5, H4C1, H3-5 [SIGNOR]
357. Nucleosome: H2AZ1, H2BC5, H4C1, H3-5 [SIGNOR]
358. Nucleosome: H2AB1, H2BC5, H4C1, H3-5 [SIGNOR]
359. Nucleosome: H2AB2, H2BC5, H4C1, H3-5 [SIGNOR]
360. Nucleosome: H2AC7, H2BC5, H4C1, H3-5 [SIGNOR]
361. Nucleosome: H2BC5, H4C1, H3-5, H2AZ2 [SIGNOR]
362. Nucleosome: H2BC5, H4C1, H3-5, H2AC6 [SIGNOR]
363. Nucleosome: H2BC5, H4C1, H3-5, H2AC1 [SIGNOR]
364. Nucleosome: H2AX, H2BC5, H4C1, H3C15 [SIGNOR]
365. Nucleosome: H2BC5, H4C1, H3C15, H2AJ [SIGNOR]
366. Nucleosome: H2AC4, H3Y1, H4C1, H2BC4 [SIGNOR]
367. Nucleosome: H2AZ1, H3Y1, H4C1, H2BC4 [SIGNOR]
368. Nucleosome: H2AB1, H3Y1, H4C1, H2BC4 [SIGNOR]
369. Nucleosome: H2AB2, H3Y1, H4C1, H2BC4 [SIGNOR]
370. Nucleosome: H3Y1, H2AC7, H4C1, H2BC4 [SIGNOR]
371. Nucleosome: H3Y1, H4C1, H2BC4, H2AZ2 [SIGNOR]
372. Nucleosome: H3Y1, H4C1, H2BC4, H2AC6 [SIGNOR]
373. Nucleosome: H3Y1, H4C1, H2BC4, H2AC1 [SIGNOR]
374. Nucleosome: H2AC4, H3Y2, H4C1, H2BC4 [SIGNOR]
375. Nucleosome: H2AZ1, H3Y2, H4C1, H2BC4 [SIGNOR]
376. Nucleosome: H2AB1, H3Y2, H4C1, H2BC4 [SIGNOR]
377. Nucleosome: H2AB2, H3Y2, H4C1, H2BC4 [SIGNOR]
378. Nucleosome: H3Y2, H2AC7, H4C1, H2BC4 [SIGNOR]
379. Nucleosome: H3Y2, H4C1, H2BC4, H2AZ2 [SIGNOR]
380. Nucleosome: H3Y2, H4C1, H2BC4, H2AC6 [SIGNOR]
381. Nucleosome: H3Y2, H4C1, H2BC4, H2AC1 [SIGNOR]
382. Nucleosome: H2AZ1, H4C1, H2BC4, H3C1 [SIGNOR]
383. Nucleosome: H2AB1, H4C1, H2BC4, H3C1 [SIGNOR]
384. Nucleosome: H2AB2, H4C1, H2BC4, H3C1 [SIGNOR]
385. Nucleosome: H2AC7, H4C1, H2BC4, H3C1 [SIGNOR]
386. Nucleosome: H4C1, H2BC4, H3C1, H2AZ2 [SIGNOR]
387. Nucleosome: H2AX, H4C1, H2BC4, H3-3A [SIGNOR]
388. Nucleosome: H4C1, H2BC4, H3-3A, H2AJ [SIGNOR]
389. Nucleosome: H2AC4, H4C1, H2BC4, H3-4 [SIGNOR]
390. Nucleosome: H2AZ1, H4C1, H2BC4, H3-4 [SIGNOR]
391. Nucleosome: H2AB1, H4C1, H2BC4, H3-4 [SIGNOR]
392. Nucleosome: H2AB2, H4C1, H2BC4, H3-4 [SIGNOR]
393. Nucleosome: H2AC7, H4C1, H2BC4, H3-4 [SIGNOR]
394. Nucleosome: H4C1, H2BC4, H3-4, H2AZ2 [SIGNOR]
395. Nucleosome: H4C1, H2BC4, H3-4, H2AC6 [SIGNOR]
396. Nucleosome: H4C1, H2BC4, H3-4, H2AC1 [SIGNOR]
397. Nucleosome: H2AC4, H4C1, H2BC4, H3-7 [SIGNOR]
398. Nucleosome: H2AZ1, H4C1, H2BC4, H3-7 [SIGNOR]
399. Nucleosome: H2AB1, H4C1, H2BC4, H3-7 [SIGNOR]
400. Nucleosome: H2AB2, H4C1, H2BC4, H3-7 [SIGNOR]
401. Nucleosome: H2AC7, H4C1, H2BC4, H3-7 [SIGNOR]
402. Nucleosome: H4C1, H2BC4, H3-7, H2AZ2 [SIGNOR]
403. Nucleosome: H4C1, H2BC4, H3-7, H2AC6 [SIGNOR]
404. Nucleosome: H4C1, H2BC4, H3-7, H2AC1 [SIGNOR]
405. Nucleosome: H2AC4, H4C1, H2BC4, H3-5 [SIGNOR]
406. Nucleosome: H2AZ1, H4C1, H2BC4, H3-5 [SIGNOR]
407. Nucleosome: H2AB1, H4C1, H2BC4, H3-5 [SIGNOR]
408. Nucleosome: H2AB2, H4C1, H2BC4, H3-5 [SIGNOR]
409. Nucleosome: H2AC7, H4C1, H2BC4, H3-5 [SIGNOR]
410. Nucleosome: H4C1, H2BC4, H3-5, H2AZ2 [SIGNOR]
411. Nucleosome: H4C1, H2BC4, H3-5, H2AC6 [SIGNOR]
412. Nucleosome: H4C1, H2BC4, H3-5, H2AC1 [SIGNOR]
413. Nucleosome: H2AX, H4C1, H2BC4, H3C15 [SIGNOR]
414. Nucleosome: H4C1, H2BC4, H3C15, H2AJ [SIGNOR]
415. Nucleosome: H3Y1, H2AX, H4C1, H2BC21 [SIGNOR]
416. Nucleosome: H3Y1, H4C1, H2BC21, H2AJ [SIGNOR]
417. Nucleosome: H3Y2, H2AX, H4C1, H2BC21 [SIGNOR]
418. Nucleosome: H3Y2, H4C1, H2BC21, H2AJ [SIGNOR]
419. Nucleosome: H2AX, H4C1, H3C1, H2BC21 [SIGNOR]
420. Nucleosome: H4C1, H3C1, H2BC21, H2AJ [SIGNOR]
421. Nucleosome: H2AX, H4C1, H3-4, H2BC21 [SIGNOR]
422. Nucleosome: H4C1, H3-4, H2BC21, H2AJ [SIGNOR]
423. Nucleosome: H2AX, H4C1, H2BC21, H3-7 [SIGNOR]
424. Nucleosome: H4C1, H2BC21, H3-7, H2AJ [SIGNOR]
425. Nucleosome: H2AX, H4C1, H2BC21, H3-5 [SIGNOR]
426. Nucleosome: H4C1, H2BC21, H3-5, H2AJ [SIGNOR]
427. Nucleosome: H3Y1, H2AX, H4C1, H2BC18 [SIGNOR]
428. Nucleosome: H3Y1, H4C1, H2BC18, H2AJ [SIGNOR]
429. Nucleosome: H3Y2, H2AX, H4C1, H2BC18 [SIGNOR]
430. Nucleosome: H3Y2, H4C1, H2BC18, H2AJ [SIGNOR]
431. Nucleosome: H2AX, H4C1, H3C1, H2BC18 [SIGNOR]
432. Nucleosome: H4C1, H3C1, H2BC18, H2AJ [SIGNOR]
433. Nucleosome: H2AX, H4C1, H3-4, H2BC18 [SIGNOR]
434. Nucleosome: H4C1, H3-4, H2BC18, H2AJ [SIGNOR]
435. Nucleosome: H2AX, H4C1, H2BC18, H3-7 [SIGNOR]
436. Nucleosome: H4C1, H2BC18, H3-7, H2AJ [SIGNOR]
437. Nucleosome: H2AX, H4C1, H2BC18, H3-5 [SIGNOR]
438. Nucleosome: H4C1, H2BC18, H3-5, H2AJ [SIGNOR]
439. Nucleosome: H2AC4, H3Y1, H4C1, H2BW1 [SIGNOR]
440. Nucleosome: H2AZ1, H3Y1, H4C1, H2BW1 [SIGNOR]
441. Nucleosome: H2AB1, H3Y1, H4C1, H2BW1 [SIGNOR]
442. Nucleosome: H2AB2, H3Y1, H4C1, H2BW1 [SIGNOR]
443. Nucleosome: H3Y1, H2AC7, H4C1, H2BW1 [SIGNOR]
444. Nucleosome: H3Y1, H4C1, H2AZ2, H2BW1 [SIGNOR]
445. Nucleosome: H3Y1, H4C1, H2BW1, H2AC6 [SIGNOR]
446. Nucleosome: H3Y1, H4C1, H2BW1, H2AC1 [SIGNOR]
447. Nucleosome: H2AC4, H3Y2, H4C1, H2BW1 [SIGNOR]
448. Nucleosome: H2AZ1, H3Y2, H4C1, H2BW1 [SIGNOR]
449. Nucleosome: H2AB1, H3Y2, H4C1, H2BW1 [SIGNOR]
450. Nucleosome: H2AB2, H3Y2, H4C1, H2BW1 [SIGNOR]
451. Nucleosome: H3Y2, H2AC7, H4C1, H2BW1 [SIGNOR]
452. Nucleosome: H3Y2, H4C1, H2AZ2, H2BW1 [SIGNOR]
453. Nucleosome: H3Y2, H4C1, H2BW1, H2AC6 [SIGNOR]
454. Nucleosome: H3Y2, H4C1, H2BW1, H2AC1 [SIGNOR]
455. Nucleosome: H2AZ1, H4C1, H3C1, H2BW1 [SIGNOR]
456. Nucleosome: H2AB1, H4C1, H3C1, H2BW1 [SIGNOR]
457. Nucleosome: H2AB2, H4C1, H3C1, H2BW1 [SIGNOR]
458. Nucleosome: H2AC7, H4C1, H3C1, H2BW1 [SIGNOR]
459. Nucleosome: H4C1, H3C1, H2AZ2, H2BW1 [SIGNOR]
460. Nucleosome: H4C1, H3C1, H2BW1, H2AC6 [SIGNOR]
461. Nucleosome: H4C1, H3C1, H2BW1, H2AC1 [SIGNOR]
462. Nucleosome: H2AX, H4C1, H3-3A, H2BW1 [SIGNOR]
463. Nucleosome: H4C1, H3-3A, H2BW1, H2AJ [SIGNOR]
464. Nucleosome: H2AC4, H4C1, H3-4, H2BW1 [SIGNOR]
465. Nucleosome: H2AZ1, H4C1, H3-4, H2BW1 [SIGNOR]
466. Nucleosome: H2AB1, H4C1, H3-4, H2BW1 [SIGNOR]
467. Nucleosome: H2AB2, H4C1, H3-4, H2BW1 [SIGNOR]
468. Nucleosome: H2AC7, H4C1, H3-4, H2BW1 [SIGNOR]
469. Nucleosome: H4C1, H3-4, H2AZ2, H2BW1 [SIGNOR]
470. Nucleosome: H4C1, H3-4, H2BW1, H2AC6 [SIGNOR]
471. Nucleosome: H4C1, H3-4, H2BW1, H2AC1 [SIGNOR]
472. Nucleosome: H2AC4, H4C1, H3-7, H2BW1 [SIGNOR]
473. Nucleosome: H2AZ1, H4C1, H3-7, H2BW1 [SIGNOR]
474. Nucleosome: H2AB1, H4C1, H3-7, H2BW1 [SIGNOR]
475. Nucleosome: H2AB2, H4C1, H3-7, H2BW1 [SIGNOR]
476. Nucleosome: H2AC7, H4C1, H3-7, H2BW1 [SIGNOR]
477. Nucleosome: H4C1, H3-7, H2AZ2, H2BW1 [SIGNOR]
478. Nucleosome: H4C1, H3-7, H2BW1, H2AC6 [SIGNOR]
479. Nucleosome: H4C1, H3-7, H2BW1, H2AC1 [SIGNOR]
480. Nucleosome: H2AC4, H4C1, H3-5, H2BW1 [SIGNOR]
481. Nucleosome: H2AZ1, H4C1, H3-5, H2BW1 [SIGNOR]
482. Nucleosome: H2AB1, H4C1, H3-5, H2BW1 [SIGNOR]
483. Nucleosome: H2AB2, H4C1, H3-5, H2BW1 [SIGNOR]
484. Nucleosome: H2AC7, H4C1, H3-5, H2BW1 [SIGNOR]
485. Nucleosome: H4C1, H3-5, H2AZ2, H2BW1 [SIGNOR]
486. Nucleosome: H4C1, H3-5, H2BW1, H2AC6 [SIGNOR]
487. Nucleosome: H4C1, H3-5, H2BW1, H2AC1 [SIGNOR]
488. Nucleosome: H2AX, H4C1, H3C15, H2BW1 [SIGNOR]
489. Nucleosome: H4C1, H3C15, H2BW1, H2AJ [SIGNOR]
490. Nucleosome: H3Y1, H2AX, H4C1, H2BC26 [SIGNOR]
491. Nucleosome: H3Y1, H4C1, H2BC26, H2AJ [SIGNOR]
492. Nucleosome: H3Y2, H2AX, H4C1, H2BC26 [SIGNOR]
493. Nucleosome: H3Y2, H4C1, H2BC26, H2AJ [SIGNOR]
494. Nucleosome: H2AX, H4C1, H3C1, H2BC26 [SIGNOR]
495. Nucleosome: H4C1, H3C1, H2BC26, H2AJ [SIGNOR]
496. Nucleosome: H2AX, H4C1, H3-4, H2BC26 [SIGNOR]
497. Nucleosome: H4C1, H3-4, H2BC26, H2AJ [SIGNOR]
498. Nucleosome: H2AX, H4C1, H3-7, H2BC26 [SIGNOR]
499. Nucleosome: H4C1, H3-7, H2BC26, H2AJ [SIGNOR]
500. Nucleosome: H2AX, H4C1, H3-5, H2BC26 [SIGNOR]
501. Nucleosome: H4C1, H3-5, H2BC26, H2AJ [SIGNOR]
502. Nucleosome: H2AC4, H3Y1, H4C1, H2BC9 [SIGNOR]
503. Nucleosome: H2AZ1, H3Y1, H4C1, H2BC9 [SIGNOR]
504. Nucleosome: H2AB1, H3Y1, H4C1, H2BC9 [SIGNOR]
505. Nucleosome: H2AB2, H3Y1, H4C1, H2BC9 [SIGNOR]
506. Nucleosome: H3Y1, H2AC7, H4C1, H2BC9 [SIGNOR]
507. Nucleosome: H3Y1, H4C1, H2AZ2, H2BC9 [SIGNOR]
508. Nucleosome: H3Y1, H4C1, H2AC6, H2BC9 [SIGNOR]
509. Nucleosome: H3Y1, H4C1, H2BC9, H2AC1 [SIGNOR]
510. Nucleosome: H2AC4, H3Y2, H4C1, H2BC9 [SIGNOR]
511. Nucleosome: H2AZ1, H3Y2, H4C1, H2BC9 [SIGNOR]
512. Nucleosome: H2AB1, H3Y2, H4C1, H2BC9 [SIGNOR]
513. Nucleosome: H2AB2, H3Y2, H4C1, H2BC9 [SIGNOR]
514. Nucleosome: H3Y2, H2AC7, H4C1, H2BC9 [SIGNOR]
515. Nucleosome: H3Y2, H4C1, H2AZ2, H2BC9 [SIGNOR]
516. Nucleosome: H3Y2, H4C1, H2AC6, H2BC9 [SIGNOR]
517. Nucleosome: H3Y2, H4C1, H2BC9, H2AC1 [SIGNOR]
518. Nucleosome: H2AC4, H4C1, H3C1, H2BC9 [SIGNOR]
519. Nucleosome: H2AZ1, H4C1, H3C1, H2BC9 [SIGNOR]
520. Nucleosome: H2AB1, H4C1, H3C1, H2BC9 [SIGNOR]
521. Nucleosome: H2AB2, H4C1, H3C1, H2BC9 [SIGNOR]
522. Nucleosome: H2AC7, H4C1, H3C1, H2BC9 [SIGNOR]
523. Nucleosome: H4C1, H3C1, H2AZ2, H2BC9 [SIGNOR]
524. Nucleosome: H4C1, H3C1, H2AC6, H2BC9 [SIGNOR]
525. Nucleosome: H4C1, H3C1, H2BC9, H2AC1 [SIGNOR]
526. Nucleosome: H2AX, H4C1, H3-3A, H2BC9 [SIGNOR]
527. Nucleosome: H4C1, H3-3A, H2BC9, H2AJ [SIGNOR]
528. Nucleosome: H2AC4, H4C1, H3-4, H2BC9 [SIGNOR]
529. Nucleosome: H2AZ1, H4C1, H3-4, H2BC9 [SIGNOR]
530. Nucleosome: H2AB1, H4C1, H3-4, H2BC9 [SIGNOR]
531. Nucleosome: H2AB2, H4C1, H3-4, H2BC9 [SIGNOR]
532. Nucleosome: H2AC7, H4C1, H3-4, H2BC9 [SIGNOR]
533. Nucleosome: H4C1, H3-4, H2AZ2, H2BC9 [SIGNOR]
534. Nucleosome: H4C1, H3-4, H2AC6, H2BC9 [SIGNOR]
535. Nucleosome: H4C1, H3-4, H2BC9, H2AC1 [SIGNOR]
536. Nucleosome: H2AC4, H4C1, H3-7, H2BC9 [SIGNOR]
537. Nucleosome: H2AZ1, H4C1, H3-7, H2BC9 [SIGNOR]
538. Nucleosome: H2AB1, H4C1, H3-7, H2BC9 [SIGNOR]
539. Nucleosome: H2AB2, H4C1, H3-7, H2BC9 [SIGNOR]
540. Nucleosome: H2AC7, H4C1, H3-7, H2BC9 [SIGNOR]
541. Nucleosome: H4C1, H3-7, H2AZ2, H2BC9 [SIGNOR]
542. Nucleosome: H4C1, H3-7, H2AC6, H2BC9 [SIGNOR]
543. Nucleosome: H4C1, H3-7, H2BC9, H2AC1 [SIGNOR]
544. Nucleosome: H2AC4, H4C1, H3-5, H2BC9 [SIGNOR]
545. Nucleosome: H2AZ1, H4C1, H3-5, H2BC9 [SIGNOR]
546. Nucleosome: H2AB1, H4C1, H3-5, H2BC9 [SIGNOR]
547. Nucleosome: H2AB2, H4C1, H3-5, H2BC9 [SIGNOR]
548. Nucleosome: H2AC7, H4C1, H3-5, H2BC9 [SIGNOR]
549. Nucleosome: H4C1, H3-5, H2AZ2, H2BC9 [SIGNOR]
550. Nucleosome: H4C1, H3-5, H2AC6, H2BC9 [SIGNOR]
551. Nucleosome: H4C1, H3-5, H2BC9, H2AC1 [SIGNOR]
552. Nucleosome: H2AX, H4C1, H3C15, H2BC9 [SIGNOR]
553. Nucleosome: H4C1, H3C15, H2BC9, H2AJ [SIGNOR]
554. Nucleosome: H2AC4, H3Y1, H4C1, H2BC1 [SIGNOR]
555. Nucleosome: H2AZ1, H3Y1, H4C1, H2BC1 [SIGNOR]
556. Nucleosome: H2AB1, H3Y1, H4C1, H2BC1 [SIGNOR]
557. Nucleosome: H2AB2, H3Y1, H4C1, H2BC1 [SIGNOR]
558. Nucleosome: H3Y1, H2AC7, H4C1, H2BC1 [SIGNOR]
559. Nucleosome: H3Y1, H4C1, H2AZ2, H2BC1 [SIGNOR]
560. Nucleosome: H3Y1, H4C1, H2AC6, H2BC1 [SIGNOR]
561. Nucleosome: H3Y1, H4C1, H2BC1, H2AC1 [SIGNOR]
562. Nucleosome: H2AC4, H3Y2, H4C1, H2BC1 [SIGNOR]
563. Nucleosome: H2AZ1, H3Y2, H4C1, H2BC1 [SIGNOR]
564. Nucleosome: H2AB1, H3Y2, H4C1, H2BC1 [SIGNOR]
565. Nucleosome: H2AB2, H3Y2, H4C1, H2BC1 [SIGNOR]
566. Nucleosome: H3Y2, H2AC7, H4C1, H2BC1 [SIGNOR]
567. Nucleosome: H3Y2, H4C1, H2AZ2, H2BC1 [SIGNOR]
568. Nucleosome: H3Y2, H4C1, H2AC6, H2BC1 [SIGNOR]
569. Nucleosome: H3Y2, H4C1, H2BC1, H2AC1 [SIGNOR]
570. Nucleosome: H2AZ1, H4C1, H3C1, H2BC1 [SIGNOR]
571. Nucleosome: H2AB1, H4C1, H3C1, H2BC1 [SIGNOR]
572. Nucleosome: H2AB2, H4C1, H3C1, H2BC1 [SIGNOR]
573. Nucleosome: H4C1, H3C1, H2AZ2, H2BC1 [SIGNOR]
574. Nucleosome: H4C1, H3C1, H2AC6, H2BC1 [SIGNOR]
575. Nucleosome: H2AX, H4C1, H3-3A, H2BC1 [SIGNOR]
576. Nucleosome: H4C1, H3-3A, H2BC1, H2AJ [SIGNOR]
577. Nucleosome: H2AC4, H4C1, H3-4, H2BC1 [SIGNOR]
578. Nucleosome: H2AZ1, H4C1, H3-4, H2BC1 [SIGNOR]
579. Nucleosome: H2AB1, H4C1, H3-4, H2BC1 [SIGNOR]
580. Nucleosome: H2AB2, H4C1, H3-4, H2BC1 [SIGNOR]
581. Nucleosome: H2AC7, H4C1, H3-4, H2BC1 [SIGNOR]
582. Nucleosome: H4C1, H3-4, H2AZ2, H2BC1 [SIGNOR]
583. Nucleosome: H4C1, H3-4, H2AC6, H2BC1 [SIGNOR]
584. Nucleosome: H4C1, H3-4, H2BC1, H2AC1 [SIGNOR]
585. Nucleosome: H2AC4, H4C1, H3-7, H2BC1 [SIGNOR]
586. Nucleosome: H2AZ1, H4C1, H3-7, H2BC1 [SIGNOR]
587. Nucleosome: H2AB1, H4C1, H3-7, H2BC1 [SIGNOR]
588. Nucleosome: H2AB2, H4C1, H3-7, H2BC1 [SIGNOR]
589. Nucleosome: H2AC7, H4C1, H3-7, H2BC1 [SIGNOR]
590. Nucleosome: H4C1, H3-7, H2AZ2, H2BC1 [SIGNOR]
591. Nucleosome: H4C1, H3-7, H2AC6, H2BC1 [SIGNOR]
592. Nucleosome: H4C1, H3-7, H2BC1, H2AC1 [SIGNOR]
593. Nucleosome: H2AC4, H4C1, H3-5, H2BC1 [SIGNOR]
594. Nucleosome: H2AZ1, H4C1, H3-5, H2BC1 [SIGNOR]
595. Nucleosome: H2AB1, H4C1, H3-5, H2BC1 [SIGNOR]
596. Nucleosome: H2AB2, H4C1, H3-5, H2BC1 [SIGNOR]
597. Nucleosome: H2AC7, H4C1, H3-5, H2BC1 [SIGNOR]
598. Nucleosome: H4C1, H3-5, H2AZ2, H2BC1 [SIGNOR]
599. Nucleosome: H4C1, H3-5, H2AC6, H2BC1 [SIGNOR]
600. Nucleosome: H4C1, H3-5, H2BC1, H2AC1 [SIGNOR]
601. Nucleosome: H2AX, H4C1, H3C15, H2BC1 [SIGNOR]
602. Nucleosome: H4C1, H3C15, H2BC1, H2AJ [SIGNOR]
603. Nucleosome: H3Y1, H2AX, H4C1, H2BC15 [SIGNOR]
604. Nucleosome: H3Y1, H4C1, H2BC15, H2AJ [SIGNOR]
605. Nucleosome: H3Y2, H2AX, H4C1, H2BC15 [SIGNOR]
606. Nucleosome: H3Y2, H4C1, H2BC15, H2AJ [SIGNOR]

Subunit: H4C4 (part 1 of 5)